Reaction: beta-D-ribofuranose + cis-zeatin = 9-ribosyl-cis-zeatin + H2O
Mass and charge balanced.
Compounds:
- beta-D-ribofuranose (MNXM3548; chebi:47002), C5H10O5, charge 0, SMILES OC[C@H]1O[C@@H](O)[C@H](O)[C@@H]1O
- cis-zeatin (MNXM733190; chebi:46570), C10H13N5O, charge 0, SMILES C/C(=C/CNC1=NC=NC2=C1N=CN2)CO
- 9-ribosyl-cis-zeatin (MNXM735364; chebi:20833), C15H21N5O5, charge 0, SMILES C/C(=C/CNC1=NC=NC2=C1N=CN2[C@@H]1O[C@H](CO)[C@@H](O)[C@H]1O)CO
- H2O (WATER; mnx:WATER), H2O, charge 0, SMILES [H]O[H]

The same reaction in each source database:
- ModelSEED: H2O + cis-Zeatin riboside = cis-Zeatin + beta-D-Ribofuranose

Names: R08080

Source identifiers: ModelSEED rxn15720
MetaNetX MNXR173550
